A microbial biotransformation rule
Aerobic Likelihood: Likely
EAWAG-BBD Reaction(s):
- Benzoate ([O-]C(=O)c1ccccc1) + NADH + O2 + H+ => cis-1,6-Dihydroxy-2,4-cyclohexadiene-1-carboxylic acid (O[C@H]1C=CC=C[C@]1(O)C([O-])=O) + NAD+; catalysed by benzoate 1,2-dioxygenase (EC 1.14.12.10); reference: Harayama S, Rekik M, Bairoch A, Neidle EL, Ornston LN. J Bacteriol (1991) 173(23): 7540-8.
- 3-Fluorobenzoate ([O-]C(=O)c1cccc(F)c1) + NADH + H+ + O2 => 3-Fluorocyclohexadiene-cis,cis-1,2-diol-1-carboxylate (O[C@H]1C(F)=CC=C[C@]1(O)C([O-])=O) + NAD+; catalysed by benzoate 1,2-dioxygenase (EC 1.14.12.10); reference: Yamaguchi M, Fujisawa H. J Biol Chem (1980) 255(11): 5058-63.
- 3-Fluorobenzoate ([O-]C(=O)c1cccc(F)c1) + NADH + H+ + O2 => 5-Fluorocyclohexadiene-cis,cis-1,2-diol-1-carboxylate (O[C@H]1C=CC(F)=C[C@]1(O)C([O-])=O) + NAD+; catalysed by benzoate 1,2-dioxygenase (EC 1.14.12.10); reference: Yamaguchi M, Fujisawa H. J Biol Chem (1980) 255(11): 5058-63.
- 4-Fluorobenzoate ([O-]C(=O)c1ccc(F)cc1) + NADH + O2 + H+ => 4-Fluorocyclohexadiene-cis,cis-1,2-diol-1-carboxylate (O[C@H]1C=C(F)C=C[C@]1(O)C([O-])=O) + NAD+; catalysed by benzoate 1,2-dioxygenase (EC 1.14.12.10); reference: Schreiber A, Hellwig M, Dorn E, Reineke W, Knackmuss HJ. Appl Environ Microbiol (1980) 39(1): 58-67.
- Isophthalate ([O-]C(=O)c1cccc(c1)C([O-])=O) + O2 + NADH + H+ => 4-Hydro-3,4-dihydroxyisophthalate (OC1C=CC(=CC1(O)C([O-])=O)C([O-])=O) + NAD+; catalysed by isophthalate 3,4-dioxygenase (EC 1.14.12.-); reference: Vamsee-Krishna C, Mohan Y, Phale PS. Appl Microbiol Biotechnol (2006) 72(6): 1263-9.
- m-Methylbenzoate (Cc1cccc(c1)C([O-])=O) + NADH + O2 + H+ => 1,2-Dihydroxy-3-methylcyclohexa-3,5-dienecarboxylate (CC1=CC=C[C@@](O)([C@H]1O)C([O-])=O) + NAD+; catalysed by toluate dioxygenase (EC 1.14.12.-); reference: Harayama S, Rekik M, Timmis KN. Mol Gen Genet (1986) 202(2): 226-34.
- o-Methylbenzoate (Cc1ccccc1C([O-])=O) + NADH + O2 + H+ => 1,2-Dihydroxy-6-methylcyclohexa-3,5-dienecarboxylate (CC1=CC=C[C@H](O)[C@@]1(O)C([O-])=O) + NAD+; catalysed by toluate dioxygenase (EC 1.14.12.-); reference: Higson FK, Focht DD. Appl Environ Microbiol (1992) 58(1): 194-200.
- Phenanthrene-4-carboxylate ([O-]C(=O)c1cccc2ccc3ccccc3c12) + O2 + NADH + H+ => cis-3,4-Phenanthrenedihydrodiol-4-carboxylate (O[C@H]1C=Cc2ccc3ccccc3c2[C@]1(O)C([O-])=O) + NAD+; catalysed by phenanthrene-4-carboxylate dioxygenase (EC 1.14.12.-); reference: Rehmann K, Noll HP, Steinberg CE, Kettrup AA. Chemosphere (1998) 36(14): 2977-92.
- Terephthalate ([O-]C(=O)c1ccc(cc1)C([O-])=O) + NADH + H+ + O2 => Terephthalate-1,2-cis-dihydrodiol (O[C@H]1C=C(C=C[C@]1(O)C([O-])=O)C([O-])=O) + NAD+; catalysed by terephthalate 1,2-dioxygenase (EC 1.14.12.15); reference: Wang YZ, Zhou Y, Zylstra GJ. Environ Health Perspect (1995) 103 Suppl 5: 9-12.
- p-Toluate (Cc1ccc(cc1)C([O-])=O) + NADH + O2 + H+ => 4-Methylcyclohexa-3,5-diene-1,2-cis-diol-1-carboxylic acid (CC1=C[C@H](O)[C@](O)(C=C1)C([O-])=O) + NAD+; catalysed by benzoate 1,2-dioxygenase (EC 1.14.12.10); reference: Walsh TA, Ballou DP, Mayer R, Que L Jr. J Biol Chem (1983) 258(23): 14422-7.
Comments:
This rule is part of the ring decarboxylation and dioxygenation super rule.

Rule bt0368: 1-carboxy-2-unsubstituted Aromatic -> 1-Carboxy-1,2-dihydroxy-2-hydroaromatic.